MIBiG BGC0003052: 

Organism: Kitasatospora xanthocidica  (NCBI taxon 83382)
Biosynthetic class: ribosomal, RiPP (RiPP type Lanthipeptide; precursor peptide RGD56942.1, core MSDNSTARAWKDPEDAARAVAPAHPSGEVDLGLFVGGLSDEEGGSEALGTGGCCPTWATGTHC)
Locus: QVIG01000001.1, positions 684501-691090. Evidence linking the locus to the compound: Heterologous expression [doi:10.1038/s41467-022-33890-w]
Annotation: completeness complete, quality high, entry retired (Missing compound name).

Annotated genes
- lanM (DR950_03270): LanM, class II lanthipeptide synthetase
- RGD56942.1: precursor

References: doi:10.1038/s41467-022-33890-w